efnb2a (ZFIN:ZDB-GENE-990415-67)
Organism: Danio rerio
Type: Gene Ontology causal activity model

Annotated activities:
- efnb2a acts causally upstream of or within axon target recognition [direct assay: PMID 17507550]
- efnb2a acts causally upstream of or within somitogenesis [mutant phenotype: PMID 15809040]
- efnb2a acts causally upstream of or within rhombomere boundary formation [genetic interaction: PMID 19135438]
- efnb2a acts causally upstream of or within angioblast cell migration involved in selective angioblast sprouting [mutant phenotype: PMID 19815777]
- efnb2a acts causally upstream of or within blood vessel development [genetic interaction: PMID 25834021]
- efnb2a acts causally upstream of or within optic vesicle morphogenesis [genetic interaction: PMID 24026122]
- efnb2a acts causally upstream of or within anterior/posterior pattern specification [genetic interaction: PMID 15797022]
- efnb2a acts causally upstream of or within synaptic target recognition [expression pattern: PMID 15007827]